Pathway figure: SMAD pathway
Paper: New and Evolving Immunotherapy in Inflammatory Bowel Disease. Mohamad A. Raad, et al. Inflamm Intest Dis. 2016 Jul;1(2):85-95. PMC5988105, F2
Possible Homo sapiens genes, matched automatically to the figure's text: SMAD7, SMAD2, SMAD3, SMAD4

Caption: SMAD pathway. a TGF-β1 binds to the type II receptor to activate the type I receptor. The activated type I receptor phosphorylates Smad2/3 which, once phosphorylated, interact with Smad4 to form the Smad2/3/Smad4 complex. The complex migrates to the nucleus to bind to DNA and activate transcription. b The phosphorylation of Smad3 is prevented through the interaction of Smad7, a TGF-β1 type I receptor inhibitor, that binds to and blocks the TGF-β1-associated Smad signaling pathway shown in a. Reproduced with permission from Monteleone et al. [].
